Diaminopimelate decarboxylase (lysA, b2838, UniProt P00861); also called DAP decarboxylase

Organism: Escherichia coli K-12 MG1655
EC: 4.1.1.20
General function: Involved in catalytic activity
Specific function: Meso-2,6-diaminoheptanedioate = L-lysine + CO(2)

Metabolites:
Carbon dioxide; Diaminopimelic acid; Hydrogen ion; L-Lysine; Meso-2,6-Diaminoheptanedioate

Gene Ontology:
Function: carbon-carbon lyase activity; carboxy-lyase activity; catalytic activity; diaminopimelate decarboxylase activity; lyase activity
Process: aspartate family amino acid metabolic process; cellular amino acid and derivative metabolic process; cellular amino acid metabolic process; cellular metabolic process; lysine biosynthetic process; lysine biosynthetic process via diaminopimelate; lysine metabolic process; metabolic process

References:
PMID 9278503, PMID 16738553, PMID 6350601